Source: MetaCyc pathway diagram

Processes:
1. sulfate + ATP + H+ <=> APS + diphosphate
   catalysed by: Sat; sulfate adenylyltransferase; Met3 (needs or is activated by Mg2+) (inhibited by AMP, APS, hydrogen sulfide); 3'-phosphoadenosine 5'-phosphosulfate synthase 1; ATP sulfurylase [chloroplast]; 3'-phosphoadenosine 5'-phosphosulfate synthase 2; APS3; assimilatory sulfate adenylyltransferase (CysD, CysN); APS4; sulfate adenylyltransferase (CysD, CysN)
2. ATP + APS <=> ADP + PAPS + H+
   catalysed by: APS kinase [plastid]; 3'-phosphoadenosine 5'-phosphosulfate synthase 2; 3'-phosphoadenosine 5'-phosphosulfate synthase 1; a thioredoxin [plastid] + APS kinase [plastid] (inhibited by ATP [plastid]); CysC (needs or is activated by Mg2+) (inhibited by APS, MgADP, PAPS); Met14

This is the pathway sulfate activation for sulfonation

Identifier: PWY-5340
